Decanoyl-[acp] + 2 Reduced ferredoxin + Oxygen + 2 H+ <=> Dec-9-enoyl-[acyl-carrier protein] + 2 Oxidized ferredoxin + 2 H2O
KEGG reaction R12716

Equation:
Decanoyl-[acp] + 2 Reduced ferredoxin + Oxygen + 2 H+ <=> Dec-9-enoyl-[acyl-carrier protein] + 2 Oxidized ferredoxin + 2 H2O

Compounds:
H2O (C00001, H2O)
Oxygen (C00007, O2)
H+ (C00080, H)
Reduced ferredoxin (C00138)
Oxidized ferredoxin (C00139)
Decanoyl-[acp] (C05755, C10H19OSR)
Dec-9-enoyl-[acyl-carrier protein] (C22343, C10H17OSR)

Enzymes:
decanoyl-[acyl-carrier protein] acetylenase (EC 1.14.19.78)

Comment:
the first step of two-step reaction (see R12715, R12716+R12717)
